sulfhydrogenase subunit gamma (sulfur reductase)
KEGG ortholog K17995
Symbol: hydG
EC: 1.12.98.4

Reactions catalysed
  Hydrogen + Polysulfide(n) <=> Hydrogen sulfide + Polysulfide(n-1) (R10390)

Pathways
  Sulfur metabolism (map00920)
  Microbial metabolism in diverse environments (map01120)

Functional classification
  Enzymes > 1. Oxidoreductases > 1.12  Acting on hydrogen as donor > 1.12.98  With other, known, physiological acceptors > 1.12.98.4  sulfhydrogenase

References
  Ma K et al. Hydrogenase of the hyperthermophile Pyrococcus furiosus is an elemental sulfur reductase or sulfhydrogenase: evidence for a sulfur-reducing hydrogenase ancestor. Proc Natl Acad Sci U S A 90:5341-4 (1993) PMID:8389482
  Ma K et al. Characterization of hydrogenase II from the hyperthermophilic archaeon Pyrococcus furiosus and assessment of its role in sulfur reduction. J Bacteriol 182:1864-71 (2000) doi:10.1128/JB.182.7.1864-1871.2000
